MNXR198322: reaction in the MetaNetX namespace

Reaction: 1,6-didemethyltoxoflavin (MNXM1100412) = 5-amino-6-(D-ribitylamino)uracil (MNXM1371813) + glycine (MNXM29)
Not balanced or not checked.
Compounds:
- 1,6-didemethyltoxoflavin (MNXM1100412; chebi:141050), C5H3N5O2, charge 0, SMILES O=C1NC(=O)C2=NC=NN=C2N1
- 5-amino-6-(D-ribitylamino)uracil (MNXM1371813; chebi:15934), C9H16N4O6, charge 0, SMILES NC1=C(NC[C@H](O)[C@H](O)[C@H](O)CO)NC(=O)NC1=O
- glycine (MNXM29; chebi:57305), C2H5NO2, charge 0, SMILES [NH3+]CC(=O)[O-]

The same reaction in each source database:
- MetaCyc RXN-19531: 5-amino-6-(D-ribitylamino)uracil + glycine => 1,6-didemethyltoxoflavin
